ROR2: innate immunity interactions
Curated in InnateDB. Organism: Homo sapiens.

IKBKG interacts with ROR2 (physical association). protein array, PMID 20098747
ROR2 interacts with MAP3K7 (physical association). coimmunoprecipitation, epithelial cell, embryonic kidney cell line, PMID 18762249; affinity chromatography technology, PMID 18762249